2-(1,3-benzodioxol-5-yl)-N-(5-methyl-4-(1-(2-methylbenzoyl)-2,3-dihydroindol-5-yl)-1,3-thiazol-2-yl)acetamide
Mus musculus, Comparative Toxicogenomics Database, MeSH C000730419

2-(1,3-benzodioxol-5-yl)-N-(5-methyl-4-(1-(2-methylbenzoyl)-2,3-dihydroindol-5-yl)-1,3-thiazol-2-yl)acetamide results in decreased expression of mRNA:
- Nfe2l2 (PMID 33508982)

2-(1,3-benzodioxol-5-yl)-N-(5-methyl-4-(1-(2-methylbenzoyl)-2,3-dihydroindol-5-yl)-1,3-thiazol-2-yl)acetamide results in decreased expression of protein:
- Nfe2l2 (PMID 33508982)

Interactions in context:
- 2-(1,3-benzodioxol-5-yl)-N-(5-methyl-4-(1-(2-methylbenzoyl)-2,3-dihydroindol-5-yl)-1,3-thiazol-2-yl)acetamide inhibits the reaction [Isoflurane inhibits the reaction [[Glucose deficiency co-treated with Oxygen deficiency] results in increased expression of BAX mRNA]] (PMID 33508982)
- 2-(1,3-benzodioxol-5-yl)-N-(5-methyl-4-(1-(2-methylbenzoyl)-2,3-dihydroindol-5-yl)-1,3-thiazol-2-yl)acetamide inhibits the reaction [Isoflurane inhibits the reaction [[Glucose deficiency co-treated with Oxygen deficiency] results in increased expression of BAX protein]] (PMID 33508982)
- 2-(1,3-benzodioxol-5-yl)-N-(5-methyl-4-(1-(2-methylbenzoyl)-2,3-dihydroindol-5-yl)-1,3-thiazol-2-yl)acetamide inhibits the reaction [wedelolactone inhibits the reaction [Oxygen results in increased expression of BAX protein]] (PMID 39110510)
- 2-(1,3-benzodioxol-5-yl)-N-(5-methyl-4-(1-(2-methylbenzoyl)-2,3-dihydroindol-5-yl)-1,3-thiazol-2-yl)acetamide promotes the reaction [[Glucose deficiency co-treated with Oxygen deficiency] results in increased expression of BAX mRNA] (PMID 33508982)
- 2-(1,3-benzodioxol-5-yl)-N-(5-methyl-4-(1-(2-methylbenzoyl)-2,3-dihydroindol-5-yl)-1,3-thiazol-2-yl)acetamide promotes the reaction [[Glucose deficiency co-treated with Oxygen deficiency] results in increased expression of BAX protein] (PMID 33508982)
- Isoflurane inhibits the reaction [2-(1,3-benzodioxol-5-yl)-N-(5-methyl-4-(1-(2-methylbenzoyl)-2,3-dihydroindol-5-yl)-1,3-thiazol-2-yl)acetamide promotes the reaction [[Glucose deficiency co-treated with Oxygen deficiency] results in increased expression of BAX mRNA]] (PMID 33508982)
- Isoflurane inhibits the reaction [2-(1,3-benzodioxol-5-yl)-N-(5-methyl-4-(1-(2-methylbenzoyl)-2,3-dihydroindol-5-yl)-1,3-thiazol-2-yl)acetamide promotes the reaction [[Glucose deficiency co-treated with Oxygen deficiency] results in increased expression of BAX protein]] (PMID 33508982)
- 2-(1,3-benzodioxol-5-yl)-N-(5-methyl-4-(1-(2-methylbenzoyl)-2,3-dihydroindol-5-yl)-1,3-thiazol-2-yl)acetamide inhibits the reaction [Isoflurane inhibits the reaction [[Glucose deficiency co-treated with Oxygen deficiency] results in decreased expression of BCL2 mRNA]] (PMID 33508982)
- 2-(1,3-benzodioxol-5-yl)-N-(5-methyl-4-(1-(2-methylbenzoyl)-2,3-dihydroindol-5-yl)-1,3-thiazol-2-yl)acetamide inhibits the reaction [Isoflurane inhibits the reaction [[Glucose deficiency co-treated with Oxygen deficiency] results in decreased expression of BCL2 protein]] (PMID 33508982)
- 2-(1,3-benzodioxol-5-yl)-N-(5-methyl-4-(1-(2-methylbenzoyl)-2,3-dihydroindol-5-yl)-1,3-thiazol-2-yl)acetamide inhibits the reaction [wedelolactone inhibits the reaction [Oxygen results in decreased expression of BCL2 protein]] (PMID 39110510)
- 2-(1,3-benzodioxol-5-yl)-N-(5-methyl-4-(1-(2-methylbenzoyl)-2,3-dihydroindol-5-yl)-1,3-thiazol-2-yl)acetamide promotes the reaction [[Glucose deficiency co-treated with Oxygen deficiency] results in decreased expression of BCL2 mRNA] (PMID 33508982)
- 2-(1,3-benzodioxol-5-yl)-N-(5-methyl-4-(1-(2-methylbenzoyl)-2,3-dihydroindol-5-yl)-1,3-thiazol-2-yl)acetamide promotes the reaction [[Glucose deficiency co-treated with Oxygen deficiency] results in decreased expression of BCL2 protein] (PMID 33508982)
- Isoflurane inhibits the reaction [2-(1,3-benzodioxol-5-yl)-N-(5-methyl-4-(1-(2-methylbenzoyl)-2,3-dihydroindol-5-yl)-1,3-thiazol-2-yl)acetamide promotes the reaction [[Glucose deficiency co-treated with Oxygen deficiency] results in decreased expression of BCL2 mRNA]] (PMID 33508982)
- Isoflurane inhibits the reaction [2-(1,3-benzodioxol-5-yl)-N-(5-methyl-4-(1-(2-methylbenzoyl)-2,3-dihydroindol-5-yl)-1,3-thiazol-2-yl)acetamide promotes the reaction [[Glucose deficiency co-treated with Oxygen deficiency] results in decreased expression of BCL2 protein]] (PMID 33508982)
- 2-(1,3-benzodioxol-5-yl)-N-(5-methyl-4-(1-(2-methylbenzoyl)-2,3-dihydroindol-5-yl)-1,3-thiazol-2-yl)acetamide inhibits the reaction [Isoflurane inhibits the reaction [[Glucose deficiency co-treated with Oxygen deficiency] results in increased cleavage of CASP3 protein]] (PMID 33508982)
- 2-(1,3-benzodioxol-5-yl)-N-(5-methyl-4-(1-(2-methylbenzoyl)-2,3-dihydroindol-5-yl)-1,3-thiazol-2-yl)acetamide inhibits the reaction [Isoflurane inhibits the reaction [[Glucose deficiency co-treated with Oxygen deficiency] results in increased expression of CASP3 mRNA]] (PMID 33508982)
- 2-(1,3-benzodioxol-5-yl)-N-(5-methyl-4-(1-(2-methylbenzoyl)-2,3-dihydroindol-5-yl)-1,3-thiazol-2-yl)acetamide inhibits the reaction [wedelolactone inhibits the reaction [Oxygen results in increased cleavage of CASP3 protein]] (PMID 39110510)
- 2-(1,3-benzodioxol-5-yl)-N-(5-methyl-4-(1-(2-methylbenzoyl)-2,3-dihydroindol-5-yl)-1,3-thiazol-2-yl)acetamide promotes the reaction [[Glucose deficiency co-treated with Oxygen deficiency] results in increased cleavage of CASP3 protein] (PMID 33508982)
- 2-(1,3-benzodioxol-5-yl)-N-(5-methyl-4-(1-(2-methylbenzoyl)-2,3-dihydroindol-5-yl)-1,3-thiazol-2-yl)acetamide promotes the reaction [[Glucose deficiency co-treated with Oxygen deficiency] results in increased expression of CASP3 mRNA] (PMID 33508982)
- Isoflurane inhibits the reaction [2-(1,3-benzodioxol-5-yl)-N-(5-methyl-4-(1-(2-methylbenzoyl)-2,3-dihydroindol-5-yl)-1,3-thiazol-2-yl)acetamide promotes the reaction [[Glucose deficiency co-treated with Oxygen deficiency] results in increased cleavage of CASP3 protein]] (PMID 33508982)
- Isoflurane inhibits the reaction [2-(1,3-benzodioxol-5-yl)-N-(5-methyl-4-(1-(2-methylbenzoyl)-2,3-dihydroindol-5-yl)-1,3-thiazol-2-yl)acetamide promotes the reaction [[Glucose deficiency co-treated with Oxygen deficiency] results in increased expression of CASP3 mRNA]] (PMID 33508982)
- 2-(1,3-benzodioxol-5-yl)-N-(5-methyl-4-(1-(2-methylbenzoyl)-2,3-dihydroindol-5-yl)-1,3-thiazol-2-yl)acetamide inhibits the reaction [procyanidin inhibits the reaction [bisphenol A results in decreased expression of CAT mRNA]] (PMID 39117098)
- 2-(1,3-benzodioxol-5-yl)-N-(5-methyl-4-(1-(2-methylbenzoyl)-2,3-dihydroindol-5-yl)-1,3-thiazol-2-yl)acetamide inhibits the reaction [wedelolactone inhibits the reaction [Oxygen results in increased expression of FTH1 protein]] (PMID 39110510)
- 2-(1,3-benzodioxol-5-yl)-N-(5-methyl-4-(1-(2-methylbenzoyl)-2,3-dihydroindol-5-yl)-1,3-thiazol-2-yl)acetamide inhibits the reaction [procyanidin inhibits the reaction [bisphenol A results in decreased expression of GCLC mRNA]] (PMID 39117098)
- 2-(1,3-benzodioxol-5-yl)-N-(5-methyl-4-(1-(2-methylbenzoyl)-2,3-dihydroindol-5-yl)-1,3-thiazol-2-yl)acetamide inhibits the reaction [procyanidin inhibits the reaction [bisphenol A results in decreased expression of GCLM mRNA]] (PMID 39117098)
- 2-(1,3-benzodioxol-5-yl)-N-(5-methyl-4-(1-(2-methylbenzoyl)-2,3-dihydroindol-5-yl)-1,3-thiazol-2-yl)acetamide inhibits the reaction [procyanidin inhibits the reaction [bisphenol A results in decreased expression of GPX1 mRNA]] (PMID 39117098)
- 2-(1,3-benzodioxol-5-yl)-N-(5-methyl-4-(1-(2-methylbenzoyl)-2,3-dihydroindol-5-yl)-1,3-thiazol-2-yl)acetamide inhibits the reaction [wedelolactone inhibits the reaction [Oxygen results in increased expression of GPX4 protein]] (PMID 39110510)
- 2-(1,3-benzodioxol-5-yl)-N-(5-methyl-4-(1-(2-methylbenzoyl)-2,3-dihydroindol-5-yl)-1,3-thiazol-2-yl)acetamide inhibits the reaction [procyanidin inhibits the reaction [bisphenol A results in decreased expression of HMOX1 mRNA]] (PMID 39117098)
- 2-(1,3-benzodioxol-5-yl)-N-(5-methyl-4-(1-(2-methylbenzoyl)-2,3-dihydroindol-5-yl)-1,3-thiazol-2-yl)acetamide inhibits the reaction [wedelolactone inhibits the reaction [Oxygen results in increased secretion of IL18 protein]] (PMID 39110510)
- 2-(1,3-benzodioxol-5-yl)-N-(5-methyl-4-(1-(2-methylbenzoyl)-2,3-dihydroindol-5-yl)-1,3-thiazol-2-yl)acetamide inhibits the reaction [wedelolactone inhibits the reaction [Oxygen results in increased secretion of IL1B protein]] (PMID 39110510)
- 2-(1,3-benzodioxol-5-yl)-N-(5-methyl-4-(1-(2-methylbenzoyl)-2,3-dihydroindol-5-yl)-1,3-thiazol-2-yl)acetamide affects the reaction [SGMS2 protein affects the reaction [Oxygen deficiency affects the localization of NFE2L2 protein]] (PMID 33111559)
- 2-(1,3-benzodioxol-5-yl)-N-(5-methyl-4-(1-(2-methylbenzoyl)-2,3-dihydroindol-5-yl)-1,3-thiazol-2-yl)acetamide inhibits the reaction [Isoflurane inhibits the reaction [[Glucose deficiency co-treated with Oxygen deficiency] results in decreased expression of NFE2L2 mRNA]] (PMID 33508982)
- 2-(1,3-benzodioxol-5-yl)-N-(5-methyl-4-(1-(2-methylbenzoyl)-2,3-dihydroindol-5-yl)-1,3-thiazol-2-yl)acetamide inhibits the reaction [Isoflurane inhibits the reaction [[Glucose deficiency co-treated with Oxygen deficiency] results in decreased expression of NFE2L2 protein]] (PMID 33508982)
- 2-(1,3-benzodioxol-5-yl)-N-(5-methyl-4-(1-(2-methylbenzoyl)-2,3-dihydroindol-5-yl)-1,3-thiazol-2-yl)acetamide inhibits the reaction [Isoflurane results in increased expression of NFE2L2 mRNA] (PMID 33508982)
- 2-(1,3-benzodioxol-5-yl)-N-(5-methyl-4-(1-(2-methylbenzoyl)-2,3-dihydroindol-5-yl)-1,3-thiazol-2-yl)acetamide inhibits the reaction [Isoflurane results in increased expression of NFE2L2 protein] (PMID 33508982)
- 2-(1,3-benzodioxol-5-yl)-N-(5-methyl-4-(1-(2-methylbenzoyl)-2,3-dihydroindol-5-yl)-1,3-thiazol-2-yl)acetamide inhibits the reaction [Oxygen deficiency affects the localization of NFE2L2 protein] (PMID 33111559)
- 2-(1,3-benzodioxol-5-yl)-N-(5-methyl-4-(1-(2-methylbenzoyl)-2,3-dihydroindol-5-yl)-1,3-thiazol-2-yl)acetamide inhibits the reaction [procyanidin inhibits the reaction [bisphenol A results in decreased expression of NFE2L2 mRNA]] (PMID 39117098)
- 2-(1,3-benzodioxol-5-yl)-N-(5-methyl-4-(1-(2-methylbenzoyl)-2,3-dihydroindol-5-yl)-1,3-thiazol-2-yl)acetamide promotes the reaction [[Glucose deficiency co-treated with Oxygen deficiency] results in decreased expression of NFE2L2 mRNA] (PMID 33508982)
- 2-(1,3-benzodioxol-5-yl)-N-(5-methyl-4-(1-(2-methylbenzoyl)-2,3-dihydroindol-5-yl)-1,3-thiazol-2-yl)acetamide promotes the reaction [[Glucose deficiency co-treated with Oxygen deficiency] results in decreased expression of NFE2L2 protein] (PMID 33508982)
- Isoflurane inhibits the reaction [2-(1,3-benzodioxol-5-yl)-N-(5-methyl-4-(1-(2-methylbenzoyl)-2,3-dihydroindol-5-yl)-1,3-thiazol-2-yl)acetamide promotes the reaction [[Glucose deficiency co-treated with Oxygen deficiency] results in decreased expression of NFE2L2 mRNA]] (PMID 33508982)
- Isoflurane inhibits the reaction [2-(1,3-benzodioxol-5-yl)-N-(5-methyl-4-(1-(2-methylbenzoyl)-2,3-dihydroindol-5-yl)-1,3-thiazol-2-yl)acetamide promotes the reaction [[Glucose deficiency co-treated with Oxygen deficiency] results in decreased expression of NFE2L2 protein]] (PMID 33508982)
- Isoflurane inhibits the reaction [2-(1,3-benzodioxol-5-yl)-N-(5-methyl-4-(1-(2-methylbenzoyl)-2,3-dihydroindol-5-yl)-1,3-thiazol-2-yl)acetamide results in decreased expression of NFE2L2 mRNA] (PMID 33508982)
- Isoflurane inhibits the reaction [2-(1,3-benzodioxol-5-yl)-N-(5-methyl-4-(1-(2-methylbenzoyl)-2,3-dihydroindol-5-yl)-1,3-thiazol-2-yl)acetamide results in decreased expression of NFE2L2 protein] (PMID 33508982)
- 2-(1,3-benzodioxol-5-yl)-N-(5-methyl-4-(1-(2-methylbenzoyl)-2,3-dihydroindol-5-yl)-1,3-thiazol-2-yl)acetamide inhibits the reaction [procyanidin inhibits the reaction [bisphenol A results in decreased expression of NQO1 mRNA]] (PMID 39117098)
- 2-(1,3-benzodioxol-5-yl)-N-(5-methyl-4-(1-(2-methylbenzoyl)-2,3-dihydroindol-5-yl)-1,3-thiazol-2-yl)acetamide inhibits the reaction [wedelolactone inhibits the reaction [Oxygen results in increased expression of SLC7A11 protein]] (PMID 39110510)
- 2-(1,3-benzodioxol-5-yl)-N-(5-methyl-4-(1-(2-methylbenzoyl)-2,3-dihydroindol-5-yl)-1,3-thiazol-2-yl)acetamide inhibits the reaction [procyanidin inhibits the reaction [bisphenol A results in decreased expression of SOD1 mRNA]] (PMID 39117098)
- 2-(1,3-benzodioxol-5-yl)-N-(5-methyl-4-(1-(2-methylbenzoyl)-2,3-dihydroindol-5-yl)-1,3-thiazol-2-yl)acetamide inhibits the reaction [wedelolactone inhibits the reaction [Oxygen results in decreased expression of TFRC protein]] (PMID 39110510)
- 2-(1,3-benzodioxol-5-yl)-N-(5-methyl-4-(1-(2-methylbenzoyl)-2,3-dihydroindol-5-yl)-1,3-thiazol-2-yl)acetamide inhibits the reaction [wedelolactone inhibits the reaction [Oxygen results in increased secretion of TNF protein]] (PMID 39110510)

Effects on cell and tissue processes:
- 2-(1,3-benzodioxol-5-yl)-N-(5-methyl-4-(1-(2-methylbenzoyl)-2,3-dihydroindol-5-yl)-1,3-thiazol-2-yl)acetamide affects the reaction [SGMS2 protein affects the reaction [Oxygen deficiency results in increased apoptotic process]], in Myocytes, Cardiac, Cells, Cultured (PMID 33111559)
- 2-(1,3-benzodioxol-5-yl)-N-(5-methyl-4-(1-(2-methylbenzoyl)-2,3-dihydroindol-5-yl)-1,3-thiazol-2-yl)acetamide inhibits the reaction [Isoflurane inhibits the reaction [[Glucose deficiency co-treated with Oxygen deficiency] results in increased apoptotic process]], in Cerebral Cortex, Neurons, Cells, Cultured (PMID 33508982)
- 2-(1,3-benzodioxol-5-yl)-N-(5-methyl-4-(1-(2-methylbenzoyl)-2,3-dihydroindol-5-yl)-1,3-thiazol-2-yl)acetamide promotes the reaction [[Glucose deficiency co-treated with Oxygen deficiency] results in increased apoptotic process], in Cerebral Cortex, Neurons, Cells, Cultured (PMID 33508982)
- 2-(1,3-benzodioxol-5-yl)-N-(5-methyl-4-(1-(2-methylbenzoyl)-2,3-dihydroindol-5-yl)-1,3-thiazol-2-yl)acetamide promotes the reaction [Oxygen deficiency results in increased apoptotic process], in Myocytes, Cardiac, Cells, Cultured (PMID 33111559)
- Isoflurane inhibits the reaction [2-(1,3-benzodioxol-5-yl)-N-(5-methyl-4-(1-(2-methylbenzoyl)-2,3-dihydroindol-5-yl)-1,3-thiazol-2-yl)acetamide promotes the reaction [[Glucose deficiency co-treated with Oxygen deficiency] results in increased apoptotic process]], in Cerebral Cortex, Neurons, Cells, Cultured (PMID 33508982)
- [2-(1,3-benzodioxol-5-yl)-N-(5-methyl-4-(1-(2-methylbenzoyl)-2,3-dihydroindol-5-yl)-1,3-thiazol-2-yl)acetamide co-treated with salinomycin co-treated with Uric Acid] results in decreased cellular metabolic process, in Kidney Tubules, Epithelial Cells (PMID 39222901)
- [2-(1,3-benzodioxol-5-yl)-N-(5-methyl-4-(1-(2-methylbenzoyl)-2,3-dihydroindol-5-yl)-1,3-thiazol-2-yl)acetamide co-treated with Uric Acid] results in decreased cellular metabolic process, in Kidney Tubules, Epithelial Cells (PMID 39222901)
- 2-(1,3-benzodioxol-5-yl)-N-(5-methyl-4-(1-(2-methylbenzoyl)-2,3-dihydroindol-5-yl)-1,3-thiazol-2-yl)acetamide inhibits the reaction [Isoflurane inhibits the reaction [[Glucose deficiency co-treated with Oxygen deficiency] results in decreased cellular metabolic process]], in Cerebral Cortex, Neurons, Cells, Cultured, Extracellular Fluid (PMID 33508982)
- 2-(1,3-benzodioxol-5-yl)-N-(5-methyl-4-(1-(2-methylbenzoyl)-2,3-dihydroindol-5-yl)-1,3-thiazol-2-yl)acetamide promotes the reaction [[Glucose deficiency co-treated with Oxygen deficiency] results in decreased cellular metabolic process], in Cerebral Cortex, Neurons, Cells, Cultured, Extracellular Fluid (PMID 33508982)
- Isoflurane inhibits the reaction [2-(1,3-benzodioxol-5-yl)-N-(5-methyl-4-(1-(2-methylbenzoyl)-2,3-dihydroindol-5-yl)-1,3-thiazol-2-yl)acetamide promotes the reaction [[Glucose deficiency co-treated with Oxygen deficiency] results in decreased cellular metabolic process]], in Cerebral Cortex, Neurons, Cells, Cultured, Extracellular Fluid (PMID 33508982)
- 2-(1,3-benzodioxol-5-yl)-N-(5-methyl-4-(1-(2-methylbenzoyl)-2,3-dihydroindol-5-yl)-1,3-thiazol-2-yl)acetamide inhibits the reaction [Isoflurane inhibits the reaction [[[Glucose deficiency co-treated with Oxygen deficiency] results in increased detection of oxidative stress] which results in decreased abundance of Glutathione]], in Cerebral Cortex, Neurons, Cells, Cultured (PMID 33508982)
- 2-(1,3-benzodioxol-5-yl)-N-(5-methyl-4-(1-(2-methylbenzoyl)-2,3-dihydroindol-5-yl)-1,3-thiazol-2-yl)acetamide inhibits the reaction [Isoflurane inhibits the reaction [[[Glucose deficiency co-treated with Oxygen deficiency] results in increased detection of oxidative stress] which results in increased abundance of Malondialdehyde]], in Cerebral Cortex, Neurons, Cells, Cultured (PMID 33508982)
- 2-(1,3-benzodioxol-5-yl)-N-(5-methyl-4-(1-(2-methylbenzoyl)-2,3-dihydroindol-5-yl)-1,3-thiazol-2-yl)acetamide inhibits the reaction [Isoflurane inhibits the reaction [[[Glucose deficiency co-treated with Oxygen deficiency] results in increased detection of oxidative stress] which results in increased abundance of Reactive Oxygen Species]], in Cerebral Cortex, Neurons, Cells, Cultured (PMID 33508982)
- 2-(1,3-benzodioxol-5-yl)-N-(5-methyl-4-(1-(2-methylbenzoyl)-2,3-dihydroindol-5-yl)-1,3-thiazol-2-yl)acetamide promotes the reaction [[[Glucose deficiency co-treated with Oxygen deficiency] results in increased detection of oxidative stress] which results in decreased abundance of Glutathione], in Cerebral Cortex, Neurons, Cells, Cultured (PMID 33508982)
- 2-(1,3-benzodioxol-5-yl)-N-(5-methyl-4-(1-(2-methylbenzoyl)-2,3-dihydroindol-5-yl)-1,3-thiazol-2-yl)acetamide promotes the reaction [[[Glucose deficiency co-treated with Oxygen deficiency] results in increased detection of oxidative stress] which results in increased abundance of Malondialdehyde], in Cerebral Cortex, Neurons, Cells, Cultured (PMID 33508982)
- 2-(1,3-benzodioxol-5-yl)-N-(5-methyl-4-(1-(2-methylbenzoyl)-2,3-dihydroindol-5-yl)-1,3-thiazol-2-yl)acetamide promotes the reaction [[[Glucose deficiency co-treated with Oxygen deficiency] results in increased detection of oxidative stress] which results in increased abundance of Reactive Oxygen Species], in Cerebral Cortex, Neurons, Cells, Cultured (PMID 33508982)
- Isoflurane inhibits the reaction [2-(1,3-benzodioxol-5-yl)-N-(5-methyl-4-(1-(2-methylbenzoyl)-2,3-dihydroindol-5-yl)-1,3-thiazol-2-yl)acetamide promotes the reaction [[[Glucose deficiency co-treated with Oxygen deficiency] results in increased detection of oxidative stress] which results in decreased abundance of Glutathione]], in Cerebral Cortex, Neurons, Cells, Cultured (PMID 33508982)
- Isoflurane inhibits the reaction [2-(1,3-benzodioxol-5-yl)-N-(5-methyl-4-(1-(2-methylbenzoyl)-2,3-dihydroindol-5-yl)-1,3-thiazol-2-yl)acetamide promotes the reaction [[[Glucose deficiency co-treated with Oxygen deficiency] results in increased detection of oxidative stress] which results in increased abundance of Malondialdehyde]], in Cerebral Cortex, Neurons, Cells, Cultured (PMID 33508982)
- Isoflurane inhibits the reaction [2-(1,3-benzodioxol-5-yl)-N-(5-methyl-4-(1-(2-methylbenzoyl)-2,3-dihydroindol-5-yl)-1,3-thiazol-2-yl)acetamide promotes the reaction [[[Glucose deficiency co-treated with Oxygen deficiency] results in increased detection of oxidative stress] which results in increased abundance of Reactive Oxygen Species]], in Cerebral Cortex, Neurons, Cells, Cultured (PMID 33508982)
- 2-(1,3-benzodioxol-5-yl)-N-(5-methyl-4-(1-(2-methylbenzoyl)-2,3-dihydroindol-5-yl)-1,3-thiazol-2-yl)acetamide inhibits the reaction [Isoflurane inhibits the reaction [[Glucose deficiency co-treated with Oxygen deficiency] results in increased lactate dehydrogenase activity]], in Cerebral Cortex, Neurons, Cells, Cultured, Extracellular Fluid (PMID 33508982)
- 2-(1,3-benzodioxol-5-yl)-N-(5-methyl-4-(1-(2-methylbenzoyl)-2,3-dihydroindol-5-yl)-1,3-thiazol-2-yl)acetamide inhibits the reaction [procyanidin inhibits the reaction [bisphenol A results in increased lactate dehydrogenase activity]], in Testis, Leydig Cells, Cell Line (PMID 39117098)
- 2-(1,3-benzodioxol-5-yl)-N-(5-methyl-4-(1-(2-methylbenzoyl)-2,3-dihydroindol-5-yl)-1,3-thiazol-2-yl)acetamide promotes the reaction [[Glucose deficiency co-treated with Oxygen deficiency] results in increased lactate dehydrogenase activity], in Cerebral Cortex, Neurons, Cells, Cultured, Extracellular Fluid (PMID 33508982)
- Isoflurane inhibits the reaction [2-(1,3-benzodioxol-5-yl)-N-(5-methyl-4-(1-(2-methylbenzoyl)-2,3-dihydroindol-5-yl)-1,3-thiazol-2-yl)acetamide promotes the reaction [[Glucose deficiency co-treated with Oxygen deficiency] results in increased lactate dehydrogenase activity]], in Cerebral Cortex, Neurons, Cells, Cultured, Extracellular Fluid (PMID 33508982)
- 2-(1,3-benzodioxol-5-yl)-N-(5-methyl-4-(1-(2-methylbenzoyl)-2,3-dihydroindol-5-yl)-1,3-thiazol-2-yl)acetamide inhibits the reaction [procyanidin inhibits the reaction [bisphenol A results in increased negative regulation of catalase activity]], in Testis, Leydig Cells, Cell Line (PMID 39117098)
- 2-(1,3-benzodioxol-5-yl)-N-(5-methyl-4-(1-(2-methylbenzoyl)-2,3-dihydroindol-5-yl)-1,3-thiazol-2-yl)acetamide inhibits the reaction [procyanidin inhibits the reaction [bisphenol A results in increased negative regulation of superoxide dismutase activity]], in Testis, Leydig Cells, Cell Line (PMID 39117098)
- 2-(1,3-benzodioxol-5-yl)-N-(5-methyl-4-(1-(2-methylbenzoyl)-2,3-dihydroindol-5-yl)-1,3-thiazol-2-yl)acetamide inhibits the reaction [procyanidin inhibits the reaction [bisphenol A results in increased positive regulation of apoptotic process]], in Testis, Leydig Cells, Cell Line (PMID 39117098)
- 2-(1,3-benzodioxol-5-yl)-N-(5-methyl-4-(1-(2-methylbenzoyl)-2,3-dihydroindol-5-yl)-1,3-thiazol-2-yl)acetamide inhibits the reaction [wedelolactone inhibits the reaction [Oxygen results in increased positive regulation of apoptotic process]], in Lung, Epithelial Cells, Cell Line (PMID 39110510)
- 2-(1,3-benzodioxol-5-yl)-N-(5-methyl-4-(1-(2-methylbenzoyl)-2,3-dihydroindol-5-yl)-1,3-thiazol-2-yl)acetamide inhibits the reaction [procyanidin inhibits the reaction [bisphenol A results in increased positive regulation of lipid catabolic process]], in Testis, Leydig Cells, Cell Line (PMID 39117098)
- 2-(1,3-benzodioxol-5-yl)-N-(5-methyl-4-(1-(2-methylbenzoyl)-2,3-dihydroindol-5-yl)-1,3-thiazol-2-yl)acetamide inhibits the reaction [procyanidin inhibits the reaction [bisphenol A results in increased positive regulation of reactive oxygen species biosynthetic process]], in Testis, Leydig Cells, Cell Line (PMID 39117098)
- 2-(1,3-benzodioxol-5-yl)-N-(5-methyl-4-(1-(2-methylbenzoyl)-2,3-dihydroindol-5-yl)-1,3-thiazol-2-yl)acetamide affects the reaction [SGMS2 protein affects the reaction [Oxygen deficiency results in increased reactive oxygen species metabolic process]], in Myocytes, Cardiac, Cells, Cultured (PMID 33111559)
- 2-(1,3-benzodioxol-5-yl)-N-(5-methyl-4-(1-(2-methylbenzoyl)-2,3-dihydroindol-5-yl)-1,3-thiazol-2-yl)acetamide inhibits the reaction [Isoflurane inhibits the reaction [[Glucose deficiency co-treated with Oxygen deficiency] results in decreased superoxide dismutase activity]], in Cerebral Cortex, Neurons, Cells, Cultured (PMID 33508982)
- 2-(1,3-benzodioxol-5-yl)-N-(5-methyl-4-(1-(2-methylbenzoyl)-2,3-dihydroindol-5-yl)-1,3-thiazol-2-yl)acetamide promotes the reaction [[Glucose deficiency co-treated with Oxygen deficiency] results in decreased superoxide dismutase activity], in Cerebral Cortex, Neurons, Cells, Cultured (PMID 33508982)
- Isoflurane inhibits the reaction [2-(1,3-benzodioxol-5-yl)-N-(5-methyl-4-(1-(2-methylbenzoyl)-2,3-dihydroindol-5-yl)-1,3-thiazol-2-yl)acetamide promotes the reaction [[Glucose deficiency co-treated with Oxygen deficiency] results in decreased superoxide dismutase activity]], in Cerebral Cortex, Neurons, Cells, Cultured (PMID 33508982)
